Type: protein
Organism: Homo sapiens

Targets:
[this protein] down-regulates the activity of MXD1 by binding. PMID 9528857
[this protein] down-regulates the activity of MXD3 by binding. PMID 9528857
[this protein] down-regulates the activity of MXD4 by binding. PMID 9528857
[this protein] down-regulates the activity of MXI1 by binding. PMID 9528857
[this protein] is a component of Cohesin complex (complex). PMID 28430577
[this protein] is a component of RAD21L Cohesin complex (complex). PMID 21242291

Regulator: SMC3
Identifier: Q9UQE7
Protein name: Structural maintenance of chromosomes protein 3